Pathway: 7,8-dihydroneopterin triphosphate biosynthesis
Organism: Clostridium beijerinckii (strain ATCC 51743 / NCIMB 8052) (Clostridium acetobutylicum)

Class: Cofactor biosynthesis

Sub-pathway: 7,8-dihydroneopterin triphosphate from GTP
Step 1 of 1: GTP cyclohydrolase 1, gene folE (Cbei_2540), UniProt A6LWG6, EC 3.5.4.16
  GTP + H2O = 7,8-dihydroneopterin 3'-triphosphate + formate + H(+) [RHEA:17473]
  Evidence for the pathway: by sequence model
